MNXR177836: trans-delta20-39-hydroxy-40-methyl-C60:1-[acp] reductase

Reaction: a trans-keto-C61-meroacyl-[acp] = a trans-delta20-39-hydroxy-40-methyl-C60:1-[acp]
Not balanced or not checked.
EC numbers: 2.1.1.-

The same reaction in each source database:
- ModelSEED rxn26638 (trans-delta20-39-hydroxy-40-methyl-C60:1-[acp] reductase; RXN1G-3667.c): a trans-delta20-39-hydroxy-40-methyl-C60:1-[acp] = 2 H+ + a trans-keto-C61-meroacyl-[acp]
